lipN (Carboxylic ester hydrolase LipN, P95125), Mycobacterium tuberculosis H37Rv
============================================================

Lipid metabolism enzyme curated in SwissLipids (SLP:000001337). Curated reactions: 7.

- H2O + 4-hydroxyphenyl acetate => acetate + H+ + a quinol [RHEA:47385]
- H2O + 1,2,3-tributanoylglycerol => H+ + dibutanoylglycerol + butyrate [RHEA:40476]
- H2O + butanoate ester => aliphatic alcohol + H+ + butyrate [RHEA:47349]
- H2O + dodecanoate ester => H+ + aliphatic alcohol + dodecanoate [RHEA:47365]
- decanoate ester + H2O => decanoate + aliphatic alcohol + H+ [RHEA:47361]
- octanoate ester + H2O => aliphatic alcohol + H+ + octanoate [RHEA:47357]
- acetyl ester + H2O => aliphatic alcohol + H+ + acetate [RHEA:12958]